Causal activity model. Organism: Mus musculus.

1. activity of Fabp1 [mutant phenotype: PMID 15984932]
   is causally upstream of or within step 2 (bile acid metabolic process) [mutant phenotype: PMID 15984932]

2. bile acid metabolic process
   occurs in: liver [PMID 15984932]
   male

3. activity of Fabp1 [mutant phenotype: PMID 15984932]
   is causally upstream of or within step 4 (bile acid metabolic process) [mutant phenotype: PMID 15984932]

4. bile acid metabolic process
   occurs in: gallbladder [PMID 15984932]
   male

5. activity of Cyp7a1 [direct assay: PMID 15984932]
   is causally upstream of or within step 6 (bile acid metabolic process) [direct assay: PMID 15984932]

6. bile acid metabolic process
   male

7. activity of Cyp27a1 [direct assay: PMID 15984932]
   is causally upstream of or within step 8 (bile acid metabolic process) [direct assay: PMID 15984932]

8. bile acid metabolic process
   male

9. activity of Abcc2 [direct assay: PMID 15984932]
   is causally upstream of or within step 10 (bile acid metabolic process) [direct assay: PMID 15984932]

10. bile acid metabolic process
   male

11. activity of Slco1a1 [direct assay: PMID 15984932]
   is causally upstream of or within step 12 (bile acid metabolic process) [direct assay: PMID 15984932]

12. bile acid metabolic process
   male

13. activity of Nr1h3 [direct assay: PMID 15984932]
   is causally upstream of or within step 14 (bile acid metabolic process) [direct assay: PMID 15984932]

14. bile acid metabolic process
   male

15. activity of Fabp1 [mutant phenotype: PMID 15984932]
   is causally upstream of or within step 16 (cholesterol metabolic process) [mutant phenotype: PMID 15984932]

16. cholesterol metabolic process
   occurs in: bile [PMID 15984932]
   male

17. activity of Fabp1 [mutant phenotype: PMID 15984932]
   is causally upstream of or within step 18 (bile acid metabolic process) [mutant phenotype: PMID 15984932]

18. bile acid metabolic process
   male

19. activity of Fabp1 [mutant phenotype: PMID 15984932]
   is causally upstream of or within step 20 (gene expression) [mutant phenotype: PMID 15984932]

20. gene expression
   part of: response to cholesterol [PMID 15984932]
   male

Gene products: Abcc2, Cyp27a1, Cyp7a1, Fabp1, Nr1h3, Slco1a1

Model: Fabp1, Cyp7a1, Cyp27a1, Abcc1, Slco1a1, Nr1h3 mouse PMID:15984932